Organism: Homo sapiens

Regulation collected from pathway and interaction resources:
1. AR (Androgen receptor) regulates transcription of [this gene product] [HTRIdb; PMID 20610535]
2. hsa-miR-1-3p targets the mRNA of [this gene product] [miRecords; PMID 15685193]

Intercellular roles and location: intracellular, transmembrane

Target: PXYLP1
Identifier: Q8TE99
Protein name: 2-phosphoxylose phosphatase 1